yhcC
Escherichia coli K-12 MG1655, RegulonDB 14.5

Location: 3353121-3354050, reverse strand
Promoter sequences: the transcription start is the capital letter

Genes in order:
1. yhcC (b3211): radical SAM family oxidoreductase YhcC

Transcription units:
- yhcC; activated by Nac; repressed by ArgR-L-arginine. Weak evidence.
